N-Acetylaspartate synthetase (NAT8L, UniProt Q8N9F0)

Organism: Homo sapiens
EC: 2.3.1.17

Function:
Plays a role in the regulation of lipogenesis by producing N-acetylaspartate acid (NAA), a brain-specific metabolite. NAA occurs in high concentration in brain and its hydrolysis plays a significant part in the maintenance of intact white matter. Promotes dopamine uptake by regulating TNF-alpha expression. Attenuates methamphetamine-induced inhibition of dopamine uptake.

Reactions catalysed:
L-Aspartic acid + Acetyl-CoA => N-Acetyl-L-aspartic acid + Coenzyme A